A lipid-related gene of Saccharomyces cerevisiae S288c (LIPID MAPS Proteome Database).

EC Number: 2.3.1.84
Catalytic Activity: Acetyl-CoA + an alcohol = CoA + an acetyl ester.
Function: Displays enzymatic activity both for medium-chain fatty acid (MCFA) ethyl ester synthesis and hydrolysis (esterase activity). MCFA are toxic for yeast and this enzyme could thus be involved in their detoxification by esterification. {ECO:0000269 PubMed:16361250}.
Similarity: Belongs to the AB hydrolase superfamily. AB hydrolase 4 family. {ECO:0000305}.
GO function: alcohol O-acetyltransferase activity (IEA); alcohol O-butanoyltransferase activity (IDA); short-chain carboxylesterase activity (IDA)
GO process: cellular lipid metabolic process (IMP); medium-chain fatty acid biosynthetic process (IDA); medium-chain fatty acid catabolic process (IMP)
GO component: lipid particle (IDA)
Domains: AB-hydrolase YheT, putative; Alpha/Beta hydrolase fold; Alpha/beta hydrolase fold-1; Uncharacterised protein family UPF0017, hydrolase-like, conserved site

Name of this entry: EHT1, Eht1p (Saccharomyces cerevisiae S288c).